Reaction: alpha-aminobutyric acid + ATP + Alanyl-poly(glycerolphosphate) = 2-Aminobutanoyl-alanyl-poly(glycerolphosphate) + ADP + phosphate
Not balanced or not checked.
Compounds:
- alpha-aminobutyric acid (MNXM15850; chebi:35621), C4H9NO2, charge 0, SMILES CCC(N)C(=O)O
- ATP (MNXM3; chebi:30616), C10H12N5O13P3, charge -4, SMILES NC1=NC=NC2=C1N=CN2[C@@H]1O[C@H](COP(=O)([O-])OP(=O)([O-])OP(=O)([O-])[O-])[C@@H](O)[C@H]1O
- Alanyl-poly(glycerolphosphate) (MNXM739542; sabiorkM:7006), C6H14NO7P, charge 0, SMILES C[C@@H](N)C(=O)O[C@@H](CO)COP(=O)(O)O
- 2-Aminobutanoyl-alanyl-poly(glycerolphosphate) (MNXM165859; sabiorkM:28221)
- ADP (MNXM40333; chebi:456216), C10H12N5O10P2, charge -3, SMILES NC1=NC=NC2=C1N=CN2[C@@H]1O[C@H](COP(=O)([O-])OP(=O)([O-])[O-])[C@@H](O)[C@H]1O
- phosphate (MNXM9; chebi:43474), HO4P, charge -2, SMILES [H]OP(=O)([O-])[O-]

The same reaction in each source database:
- SABIO-RK: ATP + Alanyl-poly(glycerolphosphate) + alpha-Aminobutyrate = ADP + Phosphate + 2-Aminobutanoyl-alanyl-poly(glycerolphosphate)

Names: D-alanine--alanyl-poly(glycerolphosphate) ligase
EC numbers: 6.3.2.16 (D-alanine--alanyl-poly(glycerolphosphate) ligase)
Source identifiers: SABIO-RK 12983
MetaNetX MNXR131651
